SNORD103A (Homo sapiens): relations recorded in Comparative Toxicogenomics Database

SNORD103A is affected by Lactic Acid [PMID 30851411]; aflatoxin B1 [PMID 27153756]; benzo[a]pyrene [PMID 27901495]; sodium arsenite [PMID 29301061]; valproic acid [PMID 29154799].